Ortholog: bacteriochlorophyllide d C-12(1)-methyltransferase
KEGG ortholog K13602
Symbol: bchR
EC: 2.1.1.331

Reactions catalysed:
  8-Ethyl-12-methyl-3-vinylbacteriochlorophyllide d + S-Adenosyl-L-methionine <=> 8,12-Diethyl-3-vinylbacteriochlorophyllide d + S-Adenosyl-L-homocysteine (R11507)
  3-Vinylbacteriochlorophyllide d + S-Adenosyl-L-methionine + H2O <=> Bacteriochlorophyllide d + S-Adenosyl-L-homocysteine (R09062)

Pathways:
  Porphyrin metabolism (map00860)
  Biosynthesis of secondary metabolites (map01110)

Functional classification:
  Enzymes > 2. Transferases > 2.1  Transferring one-carbon groups > 2.1.1  Methyltransferases > 2.1.1.331  bacteriochlorophyllide d C-121-methyltransferase

Cross-references:
  COG: COG1032

References:
  Gomez Maqueo Chew A et al. Bacteriochlorophyllide c C-8(2) and C-12(1) methyltransferases are essential for adaptation to low light in Chlorobaculum tepidum. J Bacteriol 189:6176-84 (2007) doi:10.1128/JB.00519-07
  Chew AG and Bryant DA. Chlorophyll biosynthesis in bacteria: the origins of structural and functional diversity. Annu Rev Microbiol 61:113-29 (2007) doi:10.1146/annurev.micro.61.080706.093242
